Xylose Metabolism in Saccharomyces cerevisiae
Subsystem of Szappanos2011_GeneticInteractionNetwork_YeastMetabolism (BioModels MODEL1107190000), a genome-scale metabolic model of Saccharomyces cerevisiae. It holds 3 reactions and 3 genes.

reaction | equation | compartment | EC | gene rule | PMID
xylose reductase | H + Nicotinamide adenine dinucleotide phosphate reduced + D Xylose -> Nicotinamide adenine dinucleotide phosphate + Xylitol | cytosol | 1.1.1.21 | GRE3 | -
xylitol dehydrogenase D xyulose forming | Nicotinamide adenine dinucleotide + Xylitol -> H + Nicotinamide adenine dinucleotide reduced + D Xylulose | cytosol | 1.1.1.9 | XYL2 | -
xylulokinase | ATP + D Xylulose -> ADP + H + D Xylulose 5 phosphate | cytosol | 2.7.1.17 | XKS1 | -

Genes: XKS1, GRE3, XYL2